# Short-chain dehydrogenase/reductase ARMGADRAFT_1048226 (UniProt A0A2H3CNT9, HMDBP12744); also called Melleolides biosynthesis cluster protein ARMGADRAFT_1048226

Organism: Armillaria gallica
EC: 1.1.1.-
Specific function: Short-chain dehydrogenase/reductase, part of the gene cluster that mediates the biosynthesis of melleolides, a range of antifungal and phytotoxic polyketide derivatives composed of an orsellinic acid (OA) moiety esterified to various sesquiterpene alcohols (Probable). The first step in melleolides biosynthesis is performed by the delta(6)-protoilludene synthase PRO1 which catalyzes the cyclization of farnesyl diphosphate to protoilludene (PubMed:21148562). The orsellinic acid synthase armB produces OA by condensing acetyl-CoA with 3 malonyl-CoA units in a three-round chain elongation reaction folowed by a C2-C7 ring closure (By similarity). ArmB further catalyzes the trans-esterification of OA to the various sesquiterpene alcohols resulting from the hydroxylation of protoilludene (By similarity). The melleolides cluster also includes 5 cytochrome P450 monooxygenases, 4 NAD(+)-dependent oxidoreductases, one flavin-dependent oxidoreductase, and one O-methyltransferase (By similarity). The cytochrome P450 monooxygenases may be involved in protoilludene hydroxylation to elaborate melleolides with multiple alcohol groups, such as melleolide D, which carries alcohol functionalities at C-4, C-5, C-10, and C-13 (By similarity). The role of the NAD(+)-dependent enzymes remains unknown (By similarity). Numerous melleolides, including arnamial, show 5'-O-methylation of the aromatic moiety which may be catalyzed by the methyltransferase encoded in the cluster (By similarity). The flavin-dependent oxidoreductase might represent the dehydrogenase yielding the aldehyde in position 1 of arnamial and other melleolides (By similarity). Finally, several halogenase localized outside of the cluster, are able to catalyze the transfer of a single chlorine atom to the melleolide backbone, resulting in a 6'-chloromelleolide product (By similarity).
Domains: adh_short (PF00106)

## Associated metabolites
Chlorine atom

## Gene Ontology
Molecular function: oxidoreductase activity

## References
PMID 29085064, PMID 21376582, PMID 23864890, PMID 26952552, PMID 27592257, PMID 29614282, PMID 31488037, PMID 21148562, PMID 25746621, PMID 30963893, PMID 31746694